Particulate Matter (part 31 of 42)
Mus musculus, Comparative Toxicogenomics Database, MeSH D052638

- [asarum oil results in increased abundance of Oils, Volatile] inhibits the reaction [[Ovalbumin co-treated with Particulate Matter] results in increased expression of SNAI1 protein] (PMID 35335934)
- Dexamethasone inhibits the reaction [[Ovalbumin co-treated with Particulate Matter] results in increased expression of SNAI1 protein] (PMID 35335934)
- [Ovalbumin co-treated with Particulate Matter] results in increased expression of SNAI1 protein (PMID 35335934)
- [Particulate Matter results in increased abundance of Nitrates] which results in increased expression of SNAP23 mRNA (PMID 35964746)
- [Particulate Matter results in increased abundance of Nitrates] which results in increased expression of SNAP29 mRNA (PMID 35964746)
- [Air Pollutants results in increased abundance of Particulate Matter] which results in increased expression of SNAPC1 mRNA (PMID 30682754)
- [Particulate Matter results in increased abundance of Nitrates] which results in increased expression of SNAPC2 mRNA (PMID 35964746)
- [Air Pollutants results in increased abundance of Particulate Matter] which results in increased expression of SNAPC3 mRNA (PMID 29883952)
- [Air Pollutants results in increased abundance of Particulate Matter] which results in increased expression of SNAPC4 mRNA (PMID 32579111)
- [Particulate Matter results in increased abundance of Nitrates] which results in increased expression of SNAPC5 mRNA (PMID 35964746)
- [Air Pollutants results in increased abundance of Particulate Matter] which results in increased expression of SND1 mRNA (PMID 32579111)
- [Air Pollutants results in increased abundance of Particulate Matter] which results in increased expression of SNHG6 mRNA (PMID 32579111)
- [Particulate Matter results in increased abundance of Nitrates] which results in increased expression of SNIP1 mRNA (PMID 35964746)
- [Particulate Matter results in increased abundance of Nitrates] which results in increased expression of SNN mRNA (PMID 35964746)
- [Vehicle Emissions results in increased abundance of Particulate Matter] which results in increased expression of SNORA52 mRNA (PMID 34609516)
- [Particulate Matter results in increased abundance of Nitrates] which results in increased expression of SNORD35B mRNA (PMID 35964746)
- [Air Pollutants results in increased abundance of Particulate Matter] which results in increased expression of SNPH mRNA (PMID 32579111)
- [Particulate Matter results in increased abundance of Nitrates] which results in increased expression of SNRNP200 mRNA (PMID 35964746)
- [Particulate Matter results in increased abundance of Nitrates] which results in increased expression of SNRNP40 mRNA (PMID 35964746)
- [Air Pollutants results in increased abundance of Particulate Matter] which results in increased expression of SNRNP70 mRNA (PMID 32579111)
- [Particulate Matter results in increased abundance of Nitrates] which results in increased expression of SNRNP70 mRNA (PMID 35964746)
- [Particulate Matter results in increased abundance of Nitrates] which results in increased expression of SNRPA mRNA (PMID 35964746)
- [Particulate Matter results in increased abundance of Nitrates] which results in increased expression of SNRPB mRNA (PMID 35964746)
- [Particulate Matter results in increased abundance of Nitrates] which results in increased expression of SNRPD2 mRNA (PMID 35964746)
- [Air Pollutants results in increased abundance of Particulate Matter] which results in increased expression of SNRPF mRNA (PMID 32579111)
- [Air Pollutants results in increased abundance of Particulate Matter] which results in decreased expression of SNTB1 mRNA (PMID 29883952)
- [Particulate Matter results in increased abundance of Nitrates] which results in increased expression of SNW1 mRNA (PMID 35964746)
- [Particulate Matter results in increased abundance of Nitrates] which results in increased expression of SNX17 mRNA (PMID 35964746)
- [Particulate Matter results in increased abundance of Nitrates] which results in increased expression of SNX2 mRNA (PMID 35964746)
- [Particulate Matter results in increased abundance of Nitrates] which results in increased expression of SNX20 mRNA (PMID 35964746)
- [Air Pollutants results in increased abundance of Particulate Matter] which results in increased expression of SNX25 mRNA (PMID 29883952)
- [Air Pollutants results in increased abundance of Particulate Matter] which results in decreased expression of SNX32 mRNA (PMID 34356074)
- [Particulate Matter results in increased abundance of Nitrates] which results in increased expression of SNX5 mRNA (PMID 35964746)
- [Air Pollutants results in increased abundance of Particulate Matter] which results in decreased expression of SNX7 mRNA (PMID 29883952)
- [Particulate Matter results in increased abundance of Nitrates] which results in increased expression of SNX8 mRNA (PMID 35964746)
- [Particulate Matter results in increased abundance of Nitrates] which results in increased expression of SNX9 mRNA (PMID 35964746)
- [Air Pollutants results in increased abundance of Particulate Matter] which results in increased expression of SOAT2 mRNA (PMID 36008994)
- [Air Pollutants results in increased abundance of Particulate Matter] which results in increased expression of SOBP mRNA (PMID 32579111)
- [Air Pollutants results in increased abundance of Particulate Matter] which results in decreased expression of SOCS3 mRNA (PMID 32780721)
- [Air Pollutants results in increased abundance of Particulate Matter] which results in increased expression of SOCS3 mRNA (PMID 36008994)
- Berberine inhibits the reaction [Particulate Matter results in decreased expression of SOCS3 mRNA] (PMID 37839514)
- Berberine inhibits the reaction [Particulate Matter results in decreased expression of SOCS3 protein] (PMID 37839514)
- [Air Pollutants results in increased abundance of Particulate Matter] which results in increased expression of SOD1 mRNA (PMID 37858773)
- Berberine inhibits the reaction [Particulate Matter results in decreased expression of SOD1 protein] (PMID 37839514)
- Melatonin inhibits the reaction [[Particulate Matter co-treated with Dietary Fats] results in decreased expression of SOD1 protein] (PMID 37994397)
- [Particulate Matter co-treated with Dietary Fats] results in decreased expression of SOD1 protein (PMID 37994397)
- [[Particulate Matter co-treated with Methylene Chloride] results in increased abundance of Polycyclic Aromatic Hydrocarbons] which results in decreased expression of SOD1 mRNA (PMID 29335169)
- [[Particulate Matter co-treated with Water] results in increased abundance of Metals] which results in increased expression of SOD1 mRNA (PMID 29335169)
- [Air Pollutants results in increased abundance of Particulate Matter] which results in decreased expression of SOD2 mRNA (PMID 20932730)
- [Air Pollutants results in increased abundance of Particulate Matter] which results in decreased expression of SOD2 protein (PMID 39180775)
- [Air Pollutants results in increased abundance of Particulate Matter] which results in increased expression of SOD2 mRNA (PMID 30682754, 37858773)
- [lipopolysaccharide, E coli O55-B5 co-treated with Particulate Matter] results in increased expression of SOD2 mRNA (PMID 15522845)
- [[Particulate Matter co-treated with Methylene Chloride] results in increased abundance of Polycyclic Aromatic Hydrocarbons] which results in decreased expression of SOD2 mRNA (PMID 29335169)
- [[Particulate Matter co-treated with Water] results in increased abundance of Metals] which results in increased expression of SOD2 mRNA (PMID 29335169)
- [Air Pollutants results in increased abundance of Particulate Matter] which results in increased expression of SORCS2 mRNA (PMID 32579111)
- [Vehicle Emissions results in increased abundance of Particulate Matter] which results in increased expression of SORL1 mRNA (PMID 34429070)
- [Air Pollutants results in increased abundance of Particulate Matter] which results in increased expression of SORT1 mRNA (PMID 32579111)
- [Air Pollutants results in increased abundance of Particulate Matter] which results in increased expression of SOSTDC1 mRNA (PMID 29621558)
- [Air Pollutants results in increased abundance of Particulate Matter] which results in increased expression of SOWAHC mRNA (PMID 32579111)
- [Vehicle Emissions results in increased abundance of Particulate Matter] which affects the expression of SOWAHD mRNA (PMID 36293318)
- [Air Pollutants results in increased abundance of Particulate Matter] which results in decreased expression of SOX8 mRNA (PMID 29883952)
- [Air Pollutants results in increased abundance of Particulate Matter] which results in increased expression of SP100 mRNA (PMID 36008994)
- [Air Pollutants results in increased abundance of Particulate Matter] which results in increased expression of SP2 mRNA (PMID 32579111)
- [Particulate Matter results in increased abundance of Nitrates] which results in increased expression of SP3 mRNA (PMID 35964746)
- Particulate Matter inhibits the reaction [[beta-glycerophosphoric acid co-treated with Ascorbic Acid] results in increased expression of SP7 mRNA] (PMID 38914176)
- Particulate Matter inhibits the reaction [[beta-glycerophosphoric acid co-treated with Ascorbic Acid] results in increased expression of SP7 protein] (PMID 38914176)
- [Particulate Matter results in increased abundance of Nitrates] which results in increased expression of SPA17 mRNA (PMID 35964746)
- [Air Pollutants results in increased abundance of Particulate Matter] which results in increased expression of SPACA6 mRNA (PMID 32579111)
- [Air Pollutants results in increased abundance of Particulate Matter] which results in decreased expression of SPAG5 mRNA (PMID 36008994)
- [Air Pollutants results in increased abundance of Particulate Matter] which results in increased expression of SPAG5 mRNA (PMID 32579111)
- [Particulate Matter results in increased abundance of Nitrates] which results in increased expression of SPAG7 mRNA (PMID 35964746)
- [Air Pollutants results in increased abundance of Particulate Matter] which results in increased expression of SPATA2 mRNA (PMID 32579111)
- [Air Pollutants results in increased abundance of Particulate Matter] which results in increased expression of SPATA2L mRNA (PMID 32579111)
- [Air Pollutants results in increased abundance of Particulate Matter] which results in decreased expression of SPATA31D1D mRNA (PMID 32579111)
- [Air Pollutants results in increased abundance of Particulate Matter] which results in increased expression of SPATA31F1B mRNA (PMID 32579111)
- [Air Pollutants results in increased abundance of Particulate Matter] which results in decreased expression of SPC24 mRNA (PMID 36008994)
- [Air Pollutants results in increased abundance of Particulate Matter] which results in decreased expression of SPC25 mRNA (PMID 36008994)
- [Air Pollutants results in increased abundance of Particulate Matter] which results in increased expression of SPCS1 mRNA (PMID 32579111)
- [Particulate Matter results in increased abundance of Nitrates] which results in increased expression of SPCS1 mRNA (PMID 35964746)
- [Particulate Matter results in increased abundance of Nitrates] which results in increased expression of SPCS2 mRNA (PMID 35964746)
- [Vehicle Emissions results in increased abundance of Particulate Matter] which results in decreased expression of SPCS2 mRNA (PMID 31568751)
- [Air Pollutants results in increased abundance of Particulate Matter] which results in decreased expression of SPDL1 mRNA (PMID 36008994)
- [Air Pollutants results in increased abundance of Particulate Matter] which results in increased expression of SPEER3 mRNA (PMID 34356074)
- [Air Pollutants results in increased abundance of Particulate Matter] which results in increased expression of SPEG mRNA (PMID 32579111, 32780721)
- [Air Pollutants results in increased abundance of Particulate Matter] which results in increased expression of SPEN mRNA (PMID 32579111)
- [Air Pollutants results in increased abundance of Particulate Matter] which results in decreased expression of SPG21 mRNA (PMID 29883952)
- [Air Pollutants results in increased abundance of Particulate Matter] which results in increased expression of SPG21 mRNA (PMID 32579111)
- [Particulate Matter results in increased abundance of Nitrates] which results in increased expression of SPG21 mRNA (PMID 35964746)
- [Particulate Matter results in increased abundance of Nitrates] which results in increased expression of SPG7 mRNA (PMID 35964746)
- fumonisin B1 inhibits the reaction [Particulate Matter results in increased expression of SPHK1 mRNA] (PMID 27376354)
- [Particulate Matter results in increased abundance of Nitrates] which results in increased expression of SPHK2 mRNA (PMID 35964746)
- [Particulate Matter results in increased abundance of Nitrates] which results in increased expression of SPIB mRNA (PMID 35964746)
- [Air Pollutants results in increased abundance of Particulate Matter] which results in increased expression of SPIDR mRNA (PMID 30682754)
- [Air Pollutants results in increased abundance of Particulate Matter] which results in increased expression of SPINK5 mRNA (PMID 36008994)
- [Particulate Matter results in increased abundance of Nitrates] which results in increased expression of SPINT2 mRNA (PMID 35964746)
- [Air Pollutants results in increased abundance of Particulate Matter] which results in decreased expression of SPINT4 mRNA (PMID 32780721)
- [Air Pollutants results in increased abundance of Particulate Matter] which results in decreased expression of SPNS1 mRNA (PMID 29883952)
- [Air Pollutants results in increased abundance of Particulate Matter] which results in increased expression of SPNS2 mRNA (PMID 32579111)
- [Particulate Matter results in increased abundance of Nitrates] which results in increased expression of SPNS2 mRNA (PMID 35964746)
- [Air Pollutants results in increased abundance of Particulate Matter] which results in increased expression of SPOCK2 mRNA (PMID 32579111)
- [SPON1 gene mutant form affects the susceptibility to Particulate Matter] which results in decreased expression of SPON1 mRNA (PMID 21222557, 21222557)
- [Air Pollutants results in increased abundance of Particulate Matter] which results in increased expression of SPP1 mRNA (PMID 30682754, 32579111)
- [Air Pollutants results in increased abundance of Particulate Matter] which results in increased expression of SPP1 protein (PMID 30682754)
- [Vehicle Emissions results in increased abundance of Particulate Matter] which results in decreased expression of SPP1 mRNA (PMID 31568751)
- [Vehicle Emissions results in increased abundance of Particulate Matter] which results in increased expression of SPRED2 mRNA (PMID 31568751)
- [Vehicle Emissions results in increased abundance of Particulate Matter] which results in increased expression of SPRED3 mRNA (PMID 34429070)
- [Air Pollutants results in increased abundance of Particulate Matter] which results in increased expression of SPRN mRNA (PMID 32579111)
- [[Air Pollutants results in increased abundance of Particulate Matter] which co-treated with Ovalbumin] results in increased expression of SPRR2A1 mRNA (PMID 32846909)
- [Air Pollutants results in increased abundance of Particulate Matter] which results in increased expression of SPRR2A1 mRNA (PMID 32846909)
- [Vehicle Emissions results in increased abundance of Particulate Matter] which results in increased expression of SPRR2A1 mRNA (PMID 34609516)
- [Vehicle Emissions results in increased abundance of Particulate Matter] which results in increased expression of SPRR2A2 mRNA (PMID 34609516)
- [[Air Pollutants results in increased abundance of Particulate Matter] which co-treated with Ovalbumin] results in increased expression of SPRR2A3 mRNA (PMID 32846909)
- [Air Pollutants results in increased abundance of Particulate Matter] which results in increased expression of SPRR2A3 mRNA (PMID 32846909)
- [[Air Pollutants results in increased abundance of Particulate Matter] which co-treated with Ovalbumin] results in increased expression of SPRR2B mRNA (PMID 32846909)
- [Air Pollutants results in increased abundance of Particulate Matter] which results in increased expression of SPRR2B mRNA (PMID 32846909)
- [[Air Pollutants results in increased abundance of Particulate Matter] which co-treated with Ovalbumin] results in increased expression of SPRR2D mRNA (PMID 32846909)
- [Air Pollutants results in increased abundance of Particulate Matter] which results in increased expression of SPRR2D mRNA (PMID 32846909)
- [[Air Pollutants results in increased abundance of Particulate Matter] which co-treated with Ovalbumin] results in increased expression of SPRR2E mRNA (PMID 32846909)
- [Air Pollutants results in increased abundance of Particulate Matter] which results in increased expression of SPRR2E mRNA (PMID 32846909)
- [[Air Pollutants results in increased abundance of Particulate Matter] which co-treated with Ovalbumin] results in increased expression of SPRR2F mRNA (PMID 32846909)
- [[Air Pollutants results in increased abundance of Particulate Matter] which co-treated with Ovalbumin] results in increased expression of SPRR2I mRNA (PMID 32846909)
- [Air Pollutants results in increased abundance of Particulate Matter] which results in increased expression of SPTAN1 mRNA (PMID 32579111)
- [Particulate Matter results in increased abundance of Nitrates] which results in increased expression of SPTAN1 mRNA (PMID 35964746)
- [Soot results in increased abundance of Particulate Matter] which results in increased expression of SPTAN1 mRNA (PMID 37981204)
- [Air Pollutants results in increased abundance of Particulate Matter] which results in increased expression of SPTB mRNA (PMID 32579111)
- [Particulate Matter results in increased abundance of Nitrates] which results in increased expression of SPTBN1 mRNA (PMID 35964746)
- [Air Pollutants results in increased abundance of Particulate Matter] which results in increased expression of SPTBN2 mRNA (PMID 32579111)
- [Vehicle Emissions results in increased abundance of Particulate Matter] which results in decreased expression of SPTBN2 mRNA (PMID 36246901)
- [Air Pollutants results in increased abundance of Particulate Matter] which results in increased expression of SPTBN4 mRNA (PMID 32579111)
- [Air Pollutants results in increased abundance of Particulate Matter] which results in decreased expression of SPTSSA mRNA (PMID 36008994)
- [Air Pollutants results in increased abundance of Particulate Matter] which results in decreased expression of SQLE mRNA (PMID 32780721)
- [Air Pollutants results in increased abundance of Particulate Matter] which results in decreased expression of SQSTM1 mRNA (PMID 34037319)
- [Air Pollutants results in increased abundance of Particulate Matter] which results in decreased expression of SQSTM1 protein (PMID 34037319)
- [Air Pollutants results in increased abundance of Particulate Matter] which results in increased expression of SQSTM1 protein (PMID 33780121)
- Oils, Volatile inhibits the reaction [[Air Pollutants results in increased abundance of Particulate Matter] which results in decreased expression of SQSTM1 mRNA] (PMID 34037319)
- Oils, Volatile inhibits the reaction [[Air Pollutants results in increased abundance of Particulate Matter] which results in decreased expression of SQSTM1 protein] (PMID 34037319)
- [Air Pollutants results in increased abundance of Particulate Matter] which results in increased expression of SRC mRNA (PMID 32579111, 34327871, 36008994)
- [Air Pollutants results in increased abundance of Particulate Matter] which results in increased expression of SRCAP mRNA (PMID 32579111)
- [Air Pollutants results in increased abundance of Particulate Matter] which results in increased expression of SRCIN1 mRNA (PMID 32579111)
- [Vehicle Emissions results in increased abundance of Particulate Matter] which results in increased expression of SRCIN1 mRNA (PMID 36246901)
- [Particulate Matter results in increased abundance of Nitrates] which results in increased expression of SRD5A3 mRNA (PMID 35964746)
- Particulate Matter promotes the reaction [Palmitates results in increased expression of SREBF1 mRNA] (PMID 29864471)
- [Particulate Matter results in increased abundance of Nitrates] which results in increased expression of SREBF1 mRNA (PMID 35964746)
- [Air Pollutants results in increased abundance of Particulate Matter] which results in increased expression of SREBF2 mRNA (PMID 30682754, 32579111)
- [Particulate Matter results in increased abundance of Nitrates] which results in increased expression of SREBF2 mRNA (PMID 35964746)
- [SRGN gene mutant form affects the susceptibility to Particulate Matter] which results in decreased expression of SRGN mRNA (PMID 21222557, 21222557)
- [Particulate Matter results in increased abundance of Nitrates] which results in increased expression of SRI mRNA (PMID 35964746)
- [Air Pollutants results in increased abundance of Particulate Matter] which results in increased expression of SRM mRNA (PMID 34356074)
- [Particulate Matter results in increased abundance of Nitrates] which results in increased expression of SRP14 mRNA (PMID 35964746)
- [Particulate Matter results in increased abundance of Nitrates] which results in increased expression of SRP68 mRNA (PMID 35964746)
- [Air Pollutants results in increased abundance of Particulate Matter] which results in increased expression of SRP9 mRNA (PMID 32579111)
- [Particulate Matter results in increased abundance of Nitrates] which results in increased expression of SRPK3 mRNA (PMID 35964746)
- [Particulate Matter results in increased abundance of Nitrates] which results in increased expression of SRPRA mRNA (PMID 35964746)
- [Particulate Matter results in increased abundance of Nitrates] which results in increased expression of SRRM1 mRNA (PMID 35964746)
- [Air Pollutants results in increased abundance of Particulate Matter] which results in increased expression of SRRM2 mRNA (PMID 32579111)
- [Particulate Matter results in increased abundance of Nitrates] which results in increased expression of SRRM2 mRNA (PMID 35964746)
- [Air Pollutants results in increased abundance of Particulate Matter] which results in increased expression of SRRM4 mRNA (PMID 32579111)
- [Particulate Matter results in increased abundance of Nitrates] which results in increased expression of SRRT mRNA (PMID 35964746)
- [Particulate Matter results in increased abundance of Nitrates] which results in increased expression of SRSF1 mRNA (PMID 35964746)
- [Air Pollutants results in increased abundance of Particulate Matter] which results in increased expression of SRSF3 mRNA (PMID 32579111)
- [Particulate Matter results in increased abundance of Nitrates] which results in increased expression of SRSF3 mRNA (PMID 35964746)
- [Particulate Matter results in increased abundance of Nitrates] which results in increased expression of SRSF6 mRNA (PMID 35964746)
- [Particulate Matter results in increased abundance of Nitrates] which results in increased expression of SRSF7 mRNA (PMID 35964746)
- [Particulate Matter results in increased abundance of Nitrates] which results in increased expression of SRSF9 mRNA (PMID 35964746)
- [Particulate Matter results in increased abundance of Nitrates] which results in increased expression of SRXN1 mRNA (PMID 35964746)
- [Vehicle Emissions results in increased abundance of Particulate Matter] which results in increased expression of SRXN1 mRNA (PMID 31568751)
- [Particulate Matter results in increased abundance of Nitrates] which results in increased expression of SSB mRNA (PMID 35964746)
- [Particulate Matter results in increased abundance of Nitrates] which results in increased expression of SSBP4 mRNA (PMID 35964746)
- [Air Pollutants results in increased abundance of Particulate Matter] which results in increased expression of SSH1 mRNA (PMID 32579111)
- [Air Pollutants results in increased abundance of Particulate Matter] which results in decreased expression of SSH3 mRNA (PMID 29883952)
- [Particulate Matter results in increased abundance of Nitrates] which results in increased expression of SSR2 mRNA (PMID 35964746)
- [Particulate Matter results in increased abundance of Nitrates] which results in increased expression of SSRP1 mRNA (PMID 35964746)
- [Air Pollutants results in increased abundance of Particulate Matter] which results in increased expression of SSTR4 mRNA (PMID 32579111)
- [Vehicle Emissions results in increased abundance of Particulate Matter] which affects the expression of SSXB8 mRNA (PMID 36293318)
- [Air Pollutants results in increased abundance of Particulate Matter] which results in increased expression of ST18 mRNA (PMID 32579111)
- [Particulate Matter results in increased abundance of Nitrates] which results in increased expression of ST3GAL1 mRNA (PMID 35964746)
- [Air Pollutants results in increased abundance of Particulate Matter] which results in increased expression of ST3GAL5 mRNA (PMID 32780721)
- [Air Pollutants results in increased abundance of Particulate Matter] which results in decreased expression of ST6GAL1 mRNA (PMID 36008994)
- [Air Pollutants results in increased abundance of Particulate Matter] which results in decreased expression of ST8SIA4 mRNA (PMID 29883952)
- [Particulate Matter results in increased abundance of Nitrates] which results in increased expression of STAC2 mRNA (PMID 35964746)
- [Air Pollutants results in increased abundance of Particulate Matter] which results in increased expression of STAP1 mRNA (PMID 36008994)
- [Particulate Matter results in increased abundance of Nitrates] which results in increased expression of STARD10 mRNA (PMID 35964746)
- [Air Pollutants results in increased abundance of Particulate Matter] which results in decreased expression of STARD4 mRNA (PMID 32780721)
- [Particulate Matter results in increased abundance of Nitrates] which results in increased expression of STARD7 mRNA (PMID 35964746)
- [Air Pollutants results in increased abundance of Particulate Matter] which results in decreased expression of STAT1 mRNA (PMID 20932730)
- [Air Pollutants results in increased abundance of Particulate Matter] which results in increased expression of STAT2 mRNA (PMID 36008994)
- [Particulate Matter results in increased abundance of Nitrates] which results in increased expression of STAT2 mRNA (PMID 35964746)
- Acetylcysteine inhibits the reaction [Particulate Matter results in increased phosphorylation of STAT3 protein] (PMID 29329563)
- Berberine inhibits the reaction [Particulate Matter results in increased expression of STAT3 mRNA] (PMID 37839514)
- Particulate Matter promotes the reaction [ovalbumin-alum results in increased expression of STAT3 protein modified form] (PMID 29540228)
- Particulate Matter results in increased expression of and results in increased activity of STAT3 protein (PMID 35670047)
- Rosiglitazone inhibits the reaction [Particulate Matter results in increased expression of STAT3 protein] (PMID 35670047)
- [Particulate Matter results in increased abundance of Nitrates] which results in increased expression of STAT5A mRNA (PMID 35964746)
- [Air Pollutants results in increased abundance of Particulate Matter] which results in decreased expression of STAT5B mRNA (PMID 29883952)
- Particulate Matter promotes the reaction [Ovalbumin results in increased phosphorylation of STAT6 protein] (PMID 32725971)
- [Particulate Matter results in increased abundance of Nitrates] which results in increased expression of STAU1 mRNA (PMID 35964746)
- [Air Pollutants results in increased abundance of Particulate Matter] which results in decreased expression of STC1 mRNA (PMID 36008994)
- [Air Pollutants results in increased abundance of Particulate Matter] which results in increased expression of STEAP1 mRNA (PMID 30682754)
- [Air Pollutants results in increased abundance of Particulate Matter] which results in increased expression of STEAP2 mRNA (PMID 30682754, 34356074)
- [[Air Pollutants results in increased abundance of Particulate Matter] which co-treated with Ovalbumin] results in increased expression of STFA1 mRNA (PMID 32846909)
- [[Air Pollutants results in increased abundance of Particulate Matter] which co-treated with Ovalbumin] results in increased expression of STFA3 mRNA (PMID 32846909)
- [Air Pollutants results in increased abundance of Particulate Matter] which results in increased expression of STFA3 mRNA (PMID 32846909)
- [Air Pollutants results in increased abundance of Particulate Matter] which results in decreased expression of STIL mRNA (PMID 36008994)
- [Particulate Matter results in increased abundance of Nitrates] which results in increased expression of STIM1 mRNA (PMID 35964746)
- [Particulate Matter results in increased abundance of Nitrates] which results in increased expression of STING1 mRNA (PMID 35964746)
- [Particulate Matter results in increased abundance of Nitrates] which results in increased expression of STIP1 mRNA (PMID 35964746)
- [Particulate Matter results in increased abundance of Nitrates] which results in increased expression of STK10 mRNA (PMID 35964746)
- [Particulate Matter results in increased abundance of Nitrates] which results in increased expression of STK24 mRNA (PMID 35964746)
- [Air Pollutants results in increased abundance of Particulate Matter] which results in increased expression of STK40 mRNA (PMID 36008994)
- [Air Pollutants results in increased abundance of Particulate Matter] which results in decreased expression of STMN1 mRNA (PMID 36008994)
- [Particulate Matter results in increased abundance of Nitrates] which results in increased expression of STOM mRNA (PMID 35964746)
